5-benzoyl-2,3-dihydro-1H-pyrrolizine-1-carboxylic acid
Type: chemical
Organism: Homo sapiens
Identifier: CHEBI:76223

Targets:
5-benzoyl-2,3-dihydro-1H-pyrrolizine-1-carboxylic acid (chemical) down-regulates the activity of PTGS1 by chemical inhibition. PMID 22091869
5-benzoyl-2,3-dihydro-1H-pyrrolizine-1-carboxylic acid (chemical) down-regulates the activity of PTGS2 by chemical inhibition. PMID 22091869